USP37: pathway-derived functional interactions
Reactome functional interaction network. Organism: Homo sapiens.

- USP37 is functionally linked, without direction, to [same complex] CCNA1, CCNA2, PSMC5, RUVBL1.